geosmin biosynthesis (MetaCyc pathway; reactions matched in BKMS-react)

- germacradienol synthase (EC 4.2.3.22): (2E,6E)-farnesyl diphosphate + H2O = (1E,4S,5E,7R)-germacra-1(10),5-dien-11-ol + diphosphate
   note: natural substrates
   ids: KEGG R07647; MetaCyc RXN-8648; SABIO-RK 12222; BRENDA BR48693
- geosmin synthase (EC 4.1.99.16): (1E,4S,5E,7R)-germacra-1(10),5-dien-11-ol = (8S,9S,10S)-8,10-dimethyl-1-octalin + acetone
   note: Require Mg2+. |FRAME: CPD-10158 Geosmin| is the cause of the characteristic smell of moist soil. It is a bifunctional enzyme. The N-terminal part of the enzyme is |FRAME: RXN-8648 "EC 4.2.3.22, germacradienol synthase"|, and forms |FRAME: CPD-10159| from FPP. The C-terminal part of the enzyme catalyses the conversion of germacradienol to geosmin via |FRAME: CPD-10160|.  The full reaction catalyzed by the C-terminal part of the enzyme is  |FRAME: RXN-12237|; natural substrates
   ids: MetaCyc RXN-9475
- geosmin synthase (EC 4.1.99.16): (8S,9S,10S)-8,10-dimethyl-1-octalin + H2O = (-)-geosmin
   note: Require Mg2+. |FRAME: CPD-10158 Geosmin| is the cause of the characteristic smell of moist soil. It is a bifunctional enzyme. The N-terminal part of the enzyme is |FRAME: RXN-8648 "EC 4.2.3.22, germacradienol synthase"|, and forms |FRAME: CPD-10159| from FPP. The C-terminal part of the enzyme catalyses the conversion of germacradienol to geosmin via |FRAME: CPD-10160|.  The full reaction catalyzed by the C-terminal part of the enzyme is  |FRAME: RXN-12237|; natural substrates
   ids: MetaCyc RXN-9476
Gene names in square brackets are Swiss-Prot proteins with that EC number.